Relations of Homo sapiens SAP130 in Comparative Toxicogenomics Database, through Pathway Commons
Gene-to-gene relations here were derived automatically, often by joining two papers through a shared chemical. They need not mean that one gene acts on the other.

SAP130 has its state changed by OGA.
SAP130 is affected by 2-methylcholine [PMID 21179406]; Aflatoxin B2 alpha [PMID 30157460]; CGP 52608 [PMID 28238834]; Delta(9)-tetrahydrocannabinol [PMID 29691375]; FR900359 [PMID 37730182]; aflatoxin B1 [PMID 30157460]; aristolochic acid A [PMID 33212167]; benzo[a]pyrene [PMID 27901495, 30157460]; benzo[e]pyrene [PMID 30157460]; cadmium atom [PMID 35301059]; caffeine [PMID 35688186]; carbamazepine [PMID 25979313]; cobalt dichloride [PMID 19320972]; cyclosporin A [PMID 25562108]; dicrotophos [PMID 28302478]; enzyme inhibitor [PMID 23301498]; ivermectin [PMID 32959892]; methapyrilene [PMID 30157460]; paracetamol [PMID 22230336, 33387578]; trichostatin A [PMID 28542535]; urethane [PMID 28818685].
SAP130 is in a complex with RORA.